SynGO synapse annotation of Icam5
Organism: Mus musculus
Type: Gene Ontology causal activity model
Rationale: In order to test the function of ICAM5 in synapse assembly; synapsin I and PSD-95 were used as markers for pre- and post-synapses respectively, and the colocalization of the two markers were used to evaluate the level of the pre- and post-synaptic contacts. Fig 1A-B: At 15 day in vitro (DIV), in ICAM-5-/- neurons, synapsin I puncta accumulated on the spine heads while in WT neurons, they scatter along the dendritic shafts. The overlap between synapsin I and PSD-95 was significantly increased in ICAM-5-/- (78%±3%) neurons compared with WT (51%±5%) and the colocalization mainly increased in spine heads. To study whether the increased synaptic contacts in ICAM-5-/- neurons are functionally active, the inter-event intervals and amplitude of miniature excitatory postsynaptic currents (mEPSCs) in cultured WT and ICAM-5-deficient neurons were recorded. Fig 1C-E: Compared with WT, ICAM-5-/- neurons exhibited a significant increase in the frequency (decrease in the inter-event intervals) of mEPSCs, however, there was no significant effect on the amplitude. The mean relative inter-event interval was 53±11% shorter in ICAM-5-/- than in WT neurons implying a significant increase in the frequency of mEPSC. 18/01/2021: The term "regulation of synapse assembly" was chosen instead of "regulation of synapse maturation" as the paper demonstrates the role of ICAM5 in fully mature synapse.. Experimental description: Primary cultures of hippocampal neurons were prepared from C57Bl/6 mouse fetuses at gestational day 18 as previously described (Nyman-Huttunen et al., 2006).

Annotated activities:
1. activity of Icam5 [PMID 23015592]
   part of: regulation of synapse assembly (occurs in glutamatergic synapse (part of hippocampal formation)) [PMID 23015592]

Gene products: Icam5